MNXR105407: Resistance-Nodulation-Cell Division (RND)

Reaction: (4Z,15Z)-bilirubin IXalpha [side 1] + Na(+) [side 1] = (4Z,15Z)-bilirubin IXalpha [side 2] + Na(+) [side 2]
Mass and charge balanced. Transport between compartments.
Compounds:
- (4Z,15Z)-bilirubin IXalpha (MNXM1371811; chebi:57977), C33H34N4O6, charge -2, SMILES C=CC1=C(C)/C(=C/C2=C(C)C(CCC(=O)[O-])=C(CC3=C(CCC(=O)[O-])C(C)=C(/C=C4\NC(=O)C(C)=C4C=C)N3)N2)NC1=O
- Na(+) (MNXM27; chebi:29101), Na, charge 1, SMILES [Na+]
EC numbers: 2.A.65.1.1

The same reaction in each source database:
- BiGG r0960 (Resistance-Nodulation-Cell Division (RND)): Bilirubin cytosol [endoplasmic reticulum] + Sodium [endoplasmic reticulum] = Sodium [cytosol] + Bilirubin cytosol [cytosol]
- BiGG r0961 (Resistance-Nodulation-Cell Division (RND)): Sodium [cytosol] + Bilirubin cytosol [cytosol] = Sodium [extracellular] + Bilirubin cytosol [extracellular]
- VMH r0960: Sodium [cytosol] + bilirubin(2-) [cytosol] => bilirubin(2-) [endoplasmic reticulum] + Sodium [endoplasmic reticulum]
- VMH r0961: Sodium [extracellular] + bilirubin(2-) [extracellular] => Sodium [cytosol] + bilirubin(2-) [cytosol]
